Organism: Helicobacter pylori (strain DSM 105292 / G27)

Sub-pathway: ADP-L-glycero-beta-D-manno-heptose from D-glycero-beta-D-manno-heptose 7-phosphate
Step 1 of 4: Bifunctional protein HldE, gene hldE (HPG27_812), UniProt B5Z7L8, EC 2.7.1.167, 2.7.7.70
  D-glycero-beta-D-manno-heptose 7-phosphate + ATP = D-glycero-beta-D-manno-heptose 1,7-bisphosphate + ADP + H(+) [RHEA:27473]
  D-glycero-beta-D-manno-heptose 1-phosphate + ATP + H(+) = ADP-D-glycero-beta-D-manno-heptose + diphosphate [RHEA:27465]
  Function: Catalyzes the phosphorylation of D-glycero-D-manno-heptose 7-phosphate at the C-1 position to selectively form D-glycero-beta-D-manno-heptose-1,7-bisphosphate.
  Function: Catalyzes the ADP transfer from ATP to D-glycero-beta-D-manno-heptose 1-phosphate, yielding ADP-D-glycero-beta-D-manno-heptose.
  Evidence for the pathway: by sequence model
Step 3 of 4: Bifunctional protein HldE, gene hldE (HPG27_812), UniProt B5Z7L8, EC 2.7.1.167, 2.7.7.70
  D-glycero-beta-D-manno-heptose 7-phosphate + ATP = D-glycero-beta-D-manno-heptose 1,7-bisphosphate + ADP + H(+) [RHEA:27473]
  D-glycero-beta-D-manno-heptose 1-phosphate + ATP + H(+) = ADP-D-glycero-beta-D-manno-heptose + diphosphate [RHEA:27465]
  Evidence for the pathway: by sequence model

Pathway: ADP-L-glycero-beta-D-manno-heptose biosynthesis (nucleotide-sugar biosynthesis) in Helicobacter pylori (strain DSM 105292 / G27).
